One subsystem of RECON1, a genome-scale metabolic model of Homo sapiens: 45 reactions and 43 genes.

1. UDP-D-galactose:D-xylose galactosyltransferase, Golgi apparatus
   UDPgalactose + Xyl-L-Ser (protein) → H+ + Gal-Xyl-L-Ser (protein) + UDP  (golgi apparatus)
   Genes: B4GALT7
   MetaNetX MNXR100017

2. UDP-D-galactose:galactosylxylose galactosyltransferase, Golgi apparatus, EC 2.4.1.134
   Gal-Xyl-L-Ser (protein) + UDPgalactose → H+ + (Gal)2-Xyl-L-Ser (protein) + UDP  (golgi apparatus)
   Genes: B3GALT6
   KEGG R05927; MetaNetX MNXR100016

3. UDP-D-glucuronate:galactosylgalactosylxylose glucuronosyltransferase, Golgi apparatus
   (Gal)2-Xyl-L-Ser (protein) + UDP-D-glucuronate → Chondroitin sulfate/heparan sulfate linkage region (GlcA-(Gal)2-Xyl-L-Ser (protein)) + H+ + UDP  (golgi apparatus)
   Genes: B3GAT2 or B3GAT3 or B3GAT1 or B3GAT1
   MetaNetX MNXR100174

4. UDPGal-chondroitin acetylgalactosaminyltransferase I, Golgi
   Chondroitin sulfate/heparan sulfate linkage region (GlcA-(Gal)2-Xyl-L-Ser (protein)) + UDP-N-acetyl-D-galactosamine → Chondroitin sulfate precursor (GalNAc-GlcA-(Gal)2-Xyl-L-Ser (protein)) + H+ + UDP  (golgi apparatus)
   Genes: CSGALNACT1 or CSGALNACT2
   MetaNetX MNXR99995

5. Chondroitin 4-sulfotransferase, Golgi apparatus
   Chondroitin sulfate precursor (GalNAc-GlcA-(Gal)2-Xyl-L-Ser (protein)) + 2 3'-Phosphoadenylyl sulfate → Chondroitin sulfate A (GalNAc4S-GlcA), B (IdoA2S-GalNAc4S), and E (GalNAc4,6diS-GlcA), precursor 1 + 2 H+ + 2 Adenosine 3',5'-bisphosphate  (golgi apparatus)
   Genes: CHST13 or CHST14 or CHST11 or CHST12
   MetaNetX MNXR104173

6. Chondroitin glucuronyltransferase II, Golgi apparatus
   Chondroitin sulfate A (GalNAc4S-GlcA), B (IdoA2S-GalNAc4S), and E (GalNAc4,6diS-GlcA), precursor 1 + UDP-D-glucuronate → Chondroitin sulfate A (GalNAc4S-GlcA) and B (IdoA2S-GalNAc4S), precursor 2 + H+ + UDP  (golgi apparatus)
   Genes: CHSY3 or (CHPF and CHSY1) or CHPF2
   MetaNetX MNXR100166

7. Uridine diphosphoacetylgalactosamine-chondroitin acetylgalactosaminyltransferase II, Golgi
   Chondroitin sulfate A (GalNAc4S-GlcA) and B (IdoA2S-GalNAc4S), precursor 2 + UDP-N-acetyl-D-glucosamine → Chondroitin sulfate A (GalNAc4S-GlcA) and B (IdoA2S-GalNAc4S), precursor 3 + H+ + UDP  (golgi apparatus)
   Genes: CSGALNACT2 or CSGALNACT1 or CHSY3 or (CHSY1 and CHPF)
   MetaNetX MNXR99997

8. Chondroitin-glucuronate 5-epimerase
   Chondroitin sulfate A (GalNAc4S-GlcA) and B (IdoA2S-GalNAc4S), precursor 3 → Chondroitin sulfate B (IdoA2S-GalNAc4S), precursor 4  (golgi apparatus)
   MetaNetX MNXR100164

9. Chondroitin 4-sulfotransferase, Golgi apparatus
   Chondroitin sulfate B (IdoA2S-GalNAc4S), precursor 4 + 3'-Phosphoadenylyl sulfate → Chondroitin sulfate B (IdoA2S-GalNAc4s), precursor 5 + H+ + Adenosine 3',5'-bisphosphate  (golgi apparatus)
   Genes: CHST12 or CHST14 or CHST13 or CHST11
   MetaNetX MNXR104178

10. Uronyl 2-sulfotransferase, Golgi
   Chondroitin sulfate B (IdoA2S-GalNAc4s), precursor 5 + 3'-Phosphoadenylyl sulfate → Chondroitin sulfate B / dermatan sulfate (IdoA2S-GalNAc4S) proteoglycan + H+ + Adenosine 3',5'-bisphosphate  (golgi apparatus)
   Genes: UST
   MetaNetX MNXR104157

11. Chondroitin 4-sulfotransferase, Golgi apparatus
   Chondroitin sulfate A (GalNAc4S-GlcA) and B (IdoA2S-GalNAc4S), precursor 3 + 3'-Phosphoadenylyl sulfate → Chondroitin sulfate A (GalNAc4S-GlcA) proteoglycan + H+ + Adenosine 3',5'-bisphosphate  (golgi apparatus)
   Genes: CHST11 or CHST12 or CHST13 or CHST14
   MetaNetX MNXR104174

12. Chondroitin 6-sulfotransferase, Golgi apparatus
   Chondroitin sulfate A (GalNAc4S-GlcA), B (IdoA2S-GalNAc4S), and E (GalNAc4,6diS-GlcA), precursor 1 + 2 3'-Phosphoadenylyl sulfate → Chondroitin sulfate E (GalNAc4,6diS-GlcA), precursor 2 + 2 H+ + 2 Adenosine 3',5'-bisphosphate  (golgi apparatus)
   Genes: CHST7
   MetaNetX MNXR104197

13. Chondroitin glucuronyltransferase II, Golgi apparatus
   Chondroitin sulfate E (GalNAc4,6diS-GlcA), precursor 2 + UDP-D-glucuronate → Chondroitin sulfate E (GalNAc4,6diS-GlcA), precursor 3 + H+ + UDP  (golgi apparatus)
   Genes: (CHSY1 and CHPF) or CHPF2 or CHSY3
   MetaNetX MNXR100169

14. Uridine diphosphoacetylgalactosamine-chondroitin acetylgalactosaminyltransferase II, Golgi
   Chondroitin sulfate E (GalNAc4,6diS-GlcA), precursor 3 + UDP-N-acetyl-D-glucosamine → Chondroitin sulfate E (GalNAc4,6diS-GlcA), precursor 4 + H+ + UDP  (golgi apparatus)
   Genes: (CHSY1 and CHPF) or CSGALNACT1 or CHSY3 or CSGALNACT2
   MetaNetX MNXR100000

15. Chondroitin 4-sulfotransferase, Golgi apparatus
   Chondroitin sulfate E (GalNAc4,6diS-GlcA), precursor 4 + 3'-Phosphoadenylyl sulfate → Chondroitin sulfate E (GalNAc4,6diS-GlcA), precursor 5a + H+ + Adenosine 3',5'-bisphosphate  (golgi apparatus)
   Genes: CHST12 or CHST11 or CHST13 or CHST14
   MetaNetX MNXR104175

16. Chondroitin 6-sulfotransferase, Golgi apparatus
   Chondroitin sulfate E (GalNAc4,6diS-GlcA), precursor 5a + 3'-Phosphoadenylyl sulfate → Chondroitin sulfate E (GalNAc4,6diS-GlcA) proteoglycan + H+ + Adenosine 3',5'-bisphosphate  (golgi apparatus)
   Genes: CHST7
   MetaNetX MNXR104198

17. Chondroitin 6-sulfotransferase, Golgi apparatus
   Chondroitin sulfate E (GalNAc4,6diS-GlcA), precursor 4 + 3'-Phosphoadenylyl sulfate → Chondroitin sulfate E (GalNAc4,6diS-GlcA), precursor 5b + H+ + Adenosine 3',5'-bisphosphate  (golgi apparatus)
   Genes: CHST7 or CHST3
   MetaNetX MNXR104199

18. Chondroitin 4-sulfotransferase, Golgi apparatus
   Chondroitin sulfate E (GalNAc4,6diS-GlcA), precursor 5b + 3'-Phosphoadenylyl sulfate → Chondroitin sulfate E (GalNAc4,6diS-GlcA) proteoglycan + H+ + Adenosine 3',5'-bisphosphate  (golgi apparatus)
   MetaNetX MNXR104177

19. Chondroitin 6-sulfotransferase, Golgi apparatus
   Chondroitin sulfate precursor (GalNAc-GlcA-(Gal)2-Xyl-L-Ser (protein)) + 2 3'-Phosphoadenylyl sulfate → Chondroitin sulfate C (GalNAc6S-GlcA) and D (GlcNAc6S-GlcA2S), precursor 1 + 2 H+ + 2 Adenosine 3',5'-bisphosphate  (golgi apparatus)
   Genes: CHST3 or CHST7
   MetaNetX MNXR104193

20. Chondroitin glucuronyltransferase II, Golgi apparatus
   Chondroitin sulfate C (GalNAc6S-GlcA) and D (GlcNAc6S-GlcA2S), precursor 1 + UDP-D-glucuronate → Chondroitin sulfate C (GalNAc6S-GlcA), precursor 2 + H+ + UDP  (golgi apparatus)
   Genes: CHSY3 or CHPF2 or (CHSY1 and CHPF)
   MetaNetX MNXR100167

21. Uridine diphosphoacetylgalactosamine-chondroitin acetylgalactosaminyltransferase II, Golgi
   Chondroitin sulfate C (GalNAc6S-GlcA), precursor 2 + UDP-N-acetyl-D-glucosamine → Chondroitin sulfate C (GalNAc6S-GlcA), precursor 3 + H+ + UDP  (golgi apparatus)
   Genes: (CHPF and CHSY1) or CHSY3 or CSGALNACT2 or CSGALNACT1
   MetaNetX MNXR99998

22. Chondroitin 6-sulfotransferase, Golgi apparatus
   Chondroitin sulfate C (GalNAc6S-GlcA), precursor 3 + 3'-Phosphoadenylyl sulfate → Chondroitin sulfate C (GalNAc6S-GlcA) proteoglycan + H+ + Adenosine 3',5'-bisphosphate  (golgi apparatus)
   Genes: CHST3 or CHST7
   MetaNetX MNXR104195

23. Chondroitin 2-sulfotransferase, Golgi
   Chondroitin sulfate C (GalNAc6S-GlcA) and D (GlcNAc6S-GlcA2S), precursor 1 + 3'-Phosphoadenylyl sulfate → Chondroitin sulfate D (GlcNAc6S-GlcA2S) precursor 2 + H+ + Adenosine 3',5'-bisphosphate  (golgi apparatus)
   Genes: UST
   MetaNetX MNXR104155

24. Chondroitin glucuronyltransferase II, Golgi apparatus
   Chondroitin sulfate D (GlcNAc6S-GlcA2S) precursor 2 + UDP-D-glucuronate → Chondroitin sulfate D (GlcNAc6S-GlcA2S), precursor 3 + H+ + UDP  (golgi apparatus)
   Genes: CHSY3 or CHPF2 or (CHSY1 and CHPF)
   MetaNetX MNXR100168

25. Uridine diphosphoacetylgalactosamine-chondroitin acetylgalactosaminyltransferase II, Golgi
   Chondroitin sulfate D (GlcNAc6S-GlcA2S), precursor 3 + UDP-N-acetyl-D-glucosamine → Chondroitin sulfate D (GlcNAc6S-GlcA2S), precursor 4 + H+ + UDP  (golgi apparatus)
   Genes: CSGALNACT2 or CSGALNACT1 or (CHSY1 and CHPF) or CHSY3
   MetaNetX MNXR99999

26. Chondroitin 6-sulfotransferase, Golgi apparatus
   Chondroitin sulfate D (GlcNAc6S-GlcA2S), precursor 4 + 3'-Phosphoadenylyl sulfate → Chondroitin sulfate D (GlcNAc6S-GlcA2S), precursor 5 + H+ + Adenosine 3',5'-bisphosphate  (golgi apparatus)
   Genes: CHST7 or CHST3
   MetaNetX MNXR104196

27. Chondroitin 2-sulfotransferase, Golgi
   Chondroitin sulfate D (GlcNAc6S-GlcA2S), precursor 5 + 3'-Phosphoadenylyl sulfate → Chondroitin sulfate D (GlcNAc6S-GlcA2S) proteoglycan + H+ + Adenosine 3',5'-bisphosphate  (golgi apparatus)
   Genes: UST
   MetaNetX MNXR104156

28. Chondroitin 4-sulfotransferase, Golgi apparatus
   Chondroitin sulfate C (GalNAc6S-GlcA) and D (GlcNAc6S-GlcA2S), precursor 1 + 2 3'-Phosphoadenylyl sulfate → Chondroitin sulfate E (GalNAc4,6diS-GlcA), precursor 2 + 2 H+ + 2 Adenosine 3',5'-bisphosphate  (golgi apparatus)
   MetaNetX MNXR104176

29. Alpha-N-acetylglucosaminyltransferase I, Golgi apparatus
   Chondroitin sulfate/heparan sulfate linkage region (GlcA-(Gal)2-Xyl-L-Ser (protein)) + UDP-N-acetyl-D-glucosamine → H+ + Heparan sulfate, precursor 1 + UDP  (golgi apparatus)
   Genes: EXTL3 or EXTL2
   MetaNetX MNXR100200

30. Heparan glucuronyltransferase II
   Heparan sulfate, precursor 1 + UDP-D-glucuronate → H+ + Heparan sulfate, precursor 2 + UDP  (golgi apparatus)
   Genes: (EXT2 and EXT1) or (EXT1 and EXT2)
   MetaNetX MNXR100170

31. Alpha-N-acetylglucosaminyltransferase II
   Heparan sulfate, precursor 2 + UDP-N-acetyl-D-glucosamine → H+ + Heparan sulfate, precursor 3 + UDP  (golgi apparatus)
   Genes: EXTL1 or EXTL3 or (EXT1 and EXT2) or (EXT2 and EXT1)
   MetaNetX MNXR100202

32. Heparan glucuronyltransferase II
   Heparan sulfate, precursor 3 + UDP-D-glucuronate → H+ + Heparan sulfate, precursor 4 + UDP  (golgi apparatus)
   Genes: (EXT2 and EXT1) or (EXT1 and EXT2)
   MetaNetX MNXR100171

33. Alpha-N-acetylglucosaminyltransferase II
   Heparan sulfate, precursor 4 + UDP-N-acetyl-D-glucosamine → H+ + Heparan sulfate, precursor 5 + UDP  (golgi apparatus)
   Genes: EXTL1 or EXTL3 or (EXT1 and EXT2) or (EXT1 and EXT2)
   MetaNetX MNXR100203

34. Heparan glucuronyltransferase II
   Heparan sulfate, precursor 5 + UDP-D-glucuronate → H+ + Heparan sulfate, precursor 6 + UDP  (golgi apparatus)
   Genes: (EXT1 and EXT2) or (EXT2 and EXT1)
   MetaNetX MNXR100172

35. Alpha-N-acetylglucosaminyltransferase II
   Heparan sulfate, precursor 6 + UDP-N-acetyl-D-glucosamine → H+ + Heparan sulfate, precursor 7 + UDP  (golgi apparatus)
   Genes: EXTL3 or EXTL1 or (EXT1 and EXT2) or (EXT1 and EXT2)
   MetaNetX MNXR100204

36. Heparan glucuronyltransferase II
   Heparan sulfate, precursor 7 + UDP-D-glucuronate → H+ + Heparan sulfate, precursor 8 + UDP  (golgi apparatus)
   Genes: (EXT2 and EXT1) or (EXT1 and EXT2)
   MetaNetX MNXR100173

37. Alpha-N-acetylglucosaminyltransferase II
   Heparan sulfate, precursor 8 + UDP-N-acetyl-D-glucosamine → H+ + Heparan sulfate, precursor 9 + UDP  (golgi apparatus)
   Genes: (EXT1 and EXT2) or (EXT2 and EXT1) or EXTL1 or EXTL3
   MetaNetX MNXR100205

38. GlcNAc N-deacetylase / N-sulfotransferase
   4 H2O + Heparan sulfate, precursor 9 + 4 3'-Phosphoadenylyl sulfate → 4 Acetate + 4 H+ + Heparan sulfate, precursor 10 + 4 Adenosine 3',5'-bisphosphate  (golgi apparatus)
   Genes: NDST4 or NDST3 or NDST2 or NDST1
   MetaNetX MNXR100194

39. Heparosan-N-sulfate-glucuronate 5-epimerase
   Heparan sulfate, precursor 10 → Heparan sulfate, precursor 11  (golgi apparatus)
   Genes: GLCE
   MetaNetX MNXR100165

40. Uronyl 2-sulfotransferase, Golgi
   Heparan sulfate, precursor 11 + 2 3'-Phosphoadenylyl sulfate → 2 H+ + Heparan sulfate, precursor 12 + 2 Adenosine 3',5'-bisphosphate  (golgi apparatus)
   Genes: HS2ST1
   MetaNetX MNXR104158

41. Heparan sulfate 6-sulfotransferase, Golgi apparatus
   Heparan sulfate, precursor 12 + 3 3'-Phosphoadenylyl sulfate → 3 H+ + Heparan sulfate, precursor 13 + 3 Adenosine 3',5'-bisphosphate  (golgi apparatus)
   Genes: HS6ST2 or HS6ST1 or HS6ST2 or HS6ST3
   MetaNetX MNXR104200

42. Heparin-glucosamine 3-O-sulfotransferase
   Heparan sulfate, precursor 13 + 3'-Phosphoadenylyl sulfate → H+ + Heparan sulfate, precursor 14 + Adenosine 3',5'-bisphosphate  (golgi apparatus)
   Genes: HS3ST5 or HS3ST1 or HS3ST4
   MetaNetX MNXR104165

43. Heparin-glucosamine 3-O-sulfotransferase
   Heparan sulfate, precursor 14 + 3'-Phosphoadenylyl sulfate → H+ + Heparan sulfate, precursor 15 + Adenosine 3',5'-bisphosphate  (golgi apparatus)
   Genes: HS3ST4 or HS3ST5 or HS3ST2
   MetaNetX MNXR104166

44. Heparin-glucosamine 3-O-sulfotransferase
   Heparan sulfate, precursor 15 + 3'-Phosphoadenylyl sulfate → H+ + Heparan sulfate proteoglycan + Adenosine 3',5'-bisphosphate  (golgi apparatus)
   Genes: HS3ST3B1 or HS3ST4 or 9952_AT1 or HS3ST6 or HS3ST3A1 or 9954_AT1
   MetaNetX MNXR104167

45. UDP-xylose:protein xylosyltransferase, endoplasmic reticulum
   Protein-linked serine residue (glycosaminoglycan attachment site) + UDP-D-xylose → H+ + UDP + Xyl-L-Ser (protein)  (endoplasmic reticulum)
   Genes: XYLT1 or XYLT2
   MetaNetX MNXR105263

Subsystem: Chondroitin / heparan sulfate biosynthesis